microRNA: hsa-miR-659-5p
Species: Homo sapiens
Database: DIANA-TarBase

Experimentally supported targets (4):
CD69, HIF1AN, AUH, CDC25A
